7,8-dihydroxylinoleic acid
Rattus norvegicus, Comparative Toxicogenomics Database, MeSH C075808

Effects on cell and tissue processes:
- [methylmercuric chloride affects lipid metabolic process] which results in decreased abundance of 7,8-dihydroxylinoleic acid, in Feces (PMID 31918252)
